Reaction: S-Adenosyl-L-methionine + Methylarsonite <-> S-Adenosyl-L-homocysteine + Dimethylarsinate (SABIO-RK)
KEGG Reaction: R05756